# deoxyadenosine 5'-triphosphate:DNA deoxynucleotidyltransferase (DNA-directed)
KEGG reaction R00375

[Equation]
dATP + DNA <=> Diphosphate + DNA

[Compounds]
Diphosphate (C00013, H4P2O7)
DNA (C00039, C10H17O8PR2(C5H8O5PR)n)
dATP (C00131, C10H16N5O12P3)

[Substrate-product pairs]
DNA / dATP (RC02795)

[Enzymes]
DNA-directed DNA polymerase (EC 2.7.7.7)
